# Leiokinine A
KEGG compound C10703

[Properties]
- Formula: C14H17NO2
- Exact mass: 231.1259
- Mol weight: 231.2903

[Classification]
- Phytochemical compounds > Alkaloids > Alkaloids derived from tryptophan and anthranilic acid > Quinoline alkaloids

[Cross-references]
- CAS: 132587-63-4
- PubChem: 12886
- ChEBI: 6404
- KNApSAcK: C00002178
- 3DMET: B04075
- NIKKAJI: J2.775.283G
